EC 5.4.99.67: 4-amino-4-deoxychorismate mutase (BRENDA)
MetaCyc pathways: chloramphenicol biosynthesis

He, J.; Magarvey, N.; Piraee, M.; Vining, L. The gene cluster for chloramphenicol biosynthesis in Streptomyces venezuelae ISP5230 includes novel shikimate pathway homologues and a monomodular non-ribosomal peptide synthetase gene (2001), Microbiology, 147, 2817-2829 .
Organisms: Streptomyces venezuelae
Protein: pabB (Q9RMT7)
Function: physiological function (enzyme is involved in chloramphenicol biosynthesis)
Names used: cmlD; PabB

Blanc, V.; Gil, P.; Bamas-Jacques, N.; Lorenzon, S.; Zagorec, M.; Schleuniger, J.; Bisch, D.; Blanche, F.; Debussche, L.; Crouzet, J.; Thibaut, D. Identification of analysis of genes from Streptomyces pristinaespiralis encoding enzymes involved in the biosynthesis of the 4-dimethylamino-L-phenylalanine precursor of pristinamycin I (1997), Mol. Microbiol., 23, 191-202 .
Organisms: Streptomyces pristinaespiralis
Protein: papB (P72541)
Function: physiological function (genes papA, papB, papC, papM are involved in the biosynthesis of the pristinamycin I precursor 4-dimethylamino-L-phenylalanine. PapB is a mutase responsible for the synthesis of 4-amino 4-deoxy prephenic acid)
Names used: papB